MNXR197294: valine N-monooxygenase

Reaction: 2-methylpropanal oxime + CO2 + 2 NADP(+) + 3 H2O = L-valine + 2 H(+) + 2 O2 + 2 NADPH
Mass and charge balanced.
Compounds:
- 2-methylpropanal oxime (MNXM1368665; chebi:17502), C4H9NO, charge 0, SMILES CC(C)C=NO
- CO2 (MNXM13; chebi:16526), CO2, charge 0, SMILES O=C=O
- NADP(+) (MNXM5; chebi:58349), C21H25N7O17P3, charge -3, SMILES NC(=O)C1=CC=C[N+]([C@@H]2O[C@H](COP(=O)([O-])OP(=O)([O-])OC[C@H]3O[C@@H](N4C=NC5=C4N=CN=C5N)[C@H](OP(=O)([O-])[O-])[C@@H]3O)[C@@H](O)[C@H]2O)=C1
- H2O (WATER; mnx:WATER), H2O, charge 0, SMILES [H]O[H]
- L-valine (MNXM199; chebi:57762), C5H11NO2, charge 0, SMILES CC(C)[C@H]([NH3+])C(=O)[O-]
- H(+) (MNXM1; mnx:PROTON), H, charge 1, SMILES [H+]
- O2 (MNXM735438; chebi:15379), O2, charge 0, SMILES O=O
- NADPH (MNXM738702; chebi:57783), C21H26N7O17P3, charge -4, SMILES NC(=O)C1=CN([C@@H]2O[C@H](COP(=O)([O-])OP(=O)([O-])OC[C@H]3O[C@@H](N4C=NC5=C4N=CN=C5N)[C@H](OP(=O)([O-])[O-])[C@@H]3O)[C@@H](O)[C@H]2O)C=CC1
EC numbers: 1.14.14.38 (valine N-monooxygenase)

The same reaction in each source database:
- SABIO-RK 13332: 2 H+ + L-Valine + 2 NADPH + 2 O2 = 3 H2O + 2 NADP+ + CO2 + 2-Methylpropanal oxime
